Organism: Bos taurus
Type: enzyme
General function: Involved in nucleic acid binding

## Associated metabolites
trans-Aconitic acid; Zinc

Protein: PLAGL1 protein (gene PLAGL1, UniProt A6QQH3, BMDBP01696)